Caption: SETD8 inhibition is of therapeutic interest in MM independently of p53 status and could overcome melphalan resistance. High SETD8 expression is associated with a poor outcome in MM and represent a therapeutic target independently of p53 status. In p53 WT patients SETD8 inhibition results in MM cell cytotoxicity mediated by p53 pathway activation. In p53 deficient MM cells, SETD8 inhibition increases replicative stress in association with MM cell death. Furthermore, SETD8 inhibition overcomes melphalan resistance in MM
Paper: Targeting the methyltransferase SETD8 impairs tumor cell survival and overcomes drug resistance independently of p53 status in multiple myeloma. Laurie Herviou, et al. Clin Epigenetics. 2021;13:174. PMC8447659, F7
Pathway figure: Targeting the methyltransferase SETD8 impairs tumor cell survival and overcomes drug resistance independently of p53 status in multiple myeloma
